# FIS1
Type: protein
Organism: Homo sapiens
Identifier: Q9Y3D6
Protein name: Mitochondrial fission 1 protein

Curated causal relations that act on it:
- MARCHF5 (E3 ubiquitin-protein ligase MARCHF5) destabilizes FIS1 by polyubiquitination.
  Evidence (PMID 16874301; Homo sapiens, HeLa cell): MITOL associates with and ubiquitinates mitochondrial fission protein hFis1. (A) Ubiquitination of hFis1 by MITOL. Thus, MITOL may control the protein expression level of hFis1 through the ubiquitin–proteasome pathway.
- MARCHF5 (E3 ubiquitin-protein ligase MARCHF5) destabilizes FIS1 by ubiquitination.
  Evidence (PMID 16874301; Homo sapiens): MITOL associates with and ubiquitinates mitochondrial fission protein hFis1. (A) Ubiquitination of hFis1 by MITOL. Thus, MITOL may control the protein expression level of hFis1 through the ubiquitin–proteasome pathway.